KCNN3: pathway-derived functional interactions
Reactome functional interaction network. Organism: Homo sapiens.

KCNN3 is acted on by [expression control] CREB1, JUN, POU3F2, USF1.